MIR302CHG (Homo sapiens): relations recorded in Comparative Toxicogenomics Database

MIR302CHG is affected by sodium arsenite [PMID 34032870].